MNXR190927: D-Lysine:2-oxoglutarate aminotransferase

Reaction: D-lysine + 2-oxoglutarate = D-glutamate + 6-amino-2-oxohexanoate
Mass and charge balanced.

The same reaction in each source database:
- Rhea 30875: D-lysine + 2-oxoglutarate = 6-amino-2-oxohexanoate + D-glutamate
- ModelSEED rxn12743 (D-Lysine:2-oxoglutarate aminotransferase; DLYSOXGAT): 2-Oxoglutarate + D-Lysine = D-Glutamate + 2-Oxo-6-aminocaproate
